Closantel (USAN/INN)
KEGG drug D03567

## Properties
- Formula: C22H14Cl2I2N2O2
- Exact mass: 661.8522
- Mol weight: 663.07

## Efficacy
- Anthelmintic

## Comment
- Salicylanilide derivative

## Cross-references
- CAS: 57808-65-8
- PubChem: 47205861
- ChEBI: 77053
- LigandBox: D03567
- NIKKAJI: J12.605E
